# Furfural + NADH + H+ <=> Furfuryl alcohol + NAD+
KEGG reaction R10217

## Equation
Furfural + NADH + H+ <=> Furfuryl alcohol + NAD+

## Compounds
NAD+ (C00003, C21H28N7O14P2)
NADH (C00004, C21H29N7O14P2)
H+ (C00080, H)
Furfural (C14279, C5H4O2)
Furfuryl alcohol (C20441, C5H6O2)

## Substrate-product pairs
NAD+ / NADH (RC00001)
Furfural / Furfuryl alcohol (RC00116)

## Pathways
Furfural degradation (map00365)
Microbial metabolism in diverse environments (map01120)

## Enzymes
(EC 1.1.1.-)

## Comment
furfuryl alcohol dehydrogenase
